SPR (sepiapterin reductase (7,8-dihydrobiopterin:NADP+ oxidoreductase))
Signalling relations curated in SPIKE. Organism: Homo sapiens.

- Interacts with: YWHAZ [PMID 15161933]